TUBB2A: innate immunity interactions
Curated in InnateDB. Organism: Homo sapiens.

- Complex of 17 interactors (physical association). anti tag coimmunoprecipitation, epithelial cell, embryonic kidney cell line, PMID 21827211
- IL7R interacts with TUBB2A (physical association). anti bait coimmunoprecipitation, CD4-positive helper T cell, PMID 20167604
- RNF2 interacts with TUBB2A (physical association). coimmunoprecipitation, epithelial cell, prostate gland, PMID 24457600; affinity chromatography technology, PMID 24457600